SPDYE1 (Homo sapiens): relations recorded in Comparative Toxicogenomics Database

SPDYE1 is affected by 2,3,7,8-tetrachlorodibenzodioxine [PMID 12377990]; 2-palmitoylglycerol [PMID 37199045]; Arsenic Trioxide [PMID 15894607]; Lactic Acid [PMID 30851411]; MeIQx [PMID 20816883]; aflatoxin B1 [PMID 20106945]; all-trans-retinoic acid [PMID 15894607]; cadmium atom [PMID 24376830]; formaldehyde [PMID 23649840]; kojic acid [PMID 16595896]; methyl methanesulfonate [PMID 23649840]; zoledronic acid [PMID 24714768].